CSNK2B (casein kinase 2, beta polypeptide)
Signalling relations curated in SPIKE. Organism: Homo sapiens.

- Member of: CK2 (complex); CSNK2B-TBP (complex)
- Upstream: CDK1 regulates (effect not stated) CSNK2B by phosphorylation [St-Denis 2009, PMID 19387552] [Litchfield 2003, PMID 12396231]
- Downstream: CSNK2B inhibits (-) CHEK2 by physical interaction [Bj?rling-Poulsen 2005, PMID 15940255]
- Downstream: CSNK2B activates (+) CHEK1 by physical interaction [Guerra 2003, PMID 12902976]
- Downstream: CSNK2B activates (+) the regulation of WEE1 by PLK1 by physical interaction, acting on WEE1 [Yde 2008, PMID 18469858]
- Downstream: CSNK2B inhibits (-) WEE1 by physical interaction [Yde 2008, PMID 18469858]
- Downstream: CSNK2B activates (+) TBP by physical interaction [Johnston 2002, PMID 11997511]
- Interacts with: ARAF (IP) [PMID 10094392, 16713569]; CDKN1A (IP) [PMID 16713569]; CDK2AP1 (IP) [PMID 16713569]; ZNF44 (Y2H) [PMID 14667819, 17145710]; NCF1C (IP) [PMID 16713569]; CHEK2 [PMID 15940255]; KLF9 (IP) [PMID 16713569]; ATF2 (IP) [PMID 16713569]; HHEX [PMID 19324893]; EIF1B (Y2H) [PMID 17145710]; BTF3 (IP) [PMID 16713569]; CSH1 (Y2H) [PMID 17145710]; FILIP1L (Y2H) [PMID 10094392]; CDC25B (IP) [PMID 16713569]; PACS1 (Y2H) [PMID 16977309]; NHLH1 (IP) [PMID 16713569]; PAX6 (IP) [PMID 16713569]; PDCL (IP) [PMID 16713569]; MCRS1 (Y2H) [PMID 17145710, 17353931]; CD163 (IP) [PMID 16713569]; GTPBP4 (IP) [PMID 16713569]; GADD45GIP1 (IP) [PMID 16713569]; FAF1 (IP) [PMID 10094392, 16713569]; TOP2B (IP) [PMID 16713569]; TP53 (IP) [PMID 16713569]
- Interacts with: SIRT7 (IP) [PMID 16713569]; RNPS1 (Y2H) [PMID 17145710, 17353931]; CHEK1 (Y2H) [PMID 15225637, 15940255]; SHMT2 (IP) [PMID 16713569]; SHMT1 (IP) [PMID 16713569]; SIRT1 (IP) [PMID 16713569]; BRCA1 (IP) [PMID 16713569]; SIX1 (IP) [PMID 16713569]; FGF1 (IP) [PMID 16713569]; SNRPB (IP) [PMID 16713569]; EYA3 (IP) [PMID 16713569]; MTIF2 (IP) [PMID 16713569]; MTF1 (IP) [PMID 16713569]; CSNK2A2 (IP) [PMID 10094392, 14667819, 16713569]; CSNK2B (Y2H) [PMID 10094392, 14667819]; CSNK2B (Y2H) [PMID 10094392, 14667819]; CAD (IP) [PMID 16713569]; COIL (IP) [PMID 16713569]; MAGEB2 (Y2H) [PMID 17145710, 17353931]; CDC34 (IP) [PMID 11546811, 16713569, 19549727]; CSNK2A1 (IP) [PMID 10094392, 14667819, 16713569]; WDR12 (IP) [PMID 16713569]; FOXA2 (IP) [PMID 16713569]; PRMT1 (IP) [PMID 16713569]; LHX1 (IP) [PMID 16713569]
- Interacts with: RPS6KA2 (Y2H) [PMID 15940255]; RPS6KA3 (Y2H) [PMID 10094392]; RPS8 (IP) [PMID 16713569]; RPS7 (IP) [PMID 16713569]; MAF (IP) [PMID 16713569]; LYN (IP) [PMID 14667819, 16713569]; ZNHIT1 (IP) [PMID 14667819, 16713569]; LSM4 (IP) [PMID 16713569]; KIF5C (IP) [PMID 19011756]; RPL5 (IP) [PMID 10094392, 14667819, 16713569]; RPL18A (IP) [PMID 16713569]; RAF1 (Y2H) [PMID 15940255]; LYST (IP) [PMID 16713569]; MBD4 (IP) [PMID 14667819, 16713569]; EIF2S2 (IP) [PMID 16713569]; MED1 (Y2H) [PMID 14667819]; ZNF521 (IP) [PMID 16713569]; PRKCZ (IP) [PMID 16713569]; NOLC1 (IP) [PMID 9013635, 16713569, 17038328]; FIBP (IP) [PMID 16713569]; PIN1 (IP) [PMID 16713569]; RNF7 (IP) [PMID 16713569]